Wwtr1 (WW domain containing transcription regulator 1)
Mus musculus, PhosphoSitePlus regulatory sites

Protein type: Oncoprotein; Transcription, coactivator/corepressor
UniProt: Q9EPK5

Modified sites with a known effect (2):
- S89 phosphorylation: AQHVRSHsSPASLQL | function: molecular association, regulation; intracellular localization | process: cell growth, inhibited; transcription, inhibited | protein binding: 14-3-3 epsilon (induced); 14-3-3 epsilon (disrupted) | PMID 11118213; 25362852; 25961935; 31988496; 35619099
- Y316 phosphorylation: SGLGLGCySVPTTPE | function: molecular association, regulation; intracellular localization | process: cell growth, induced; transcription, induced; transcription, inhibited | protein binding: WWTR1 (induced) | note: nuclear localization;  Y316 TAZ negatively regulates SL6A12 and SLC5A3 gene expression; luciferase reporter | PMID 23045390; 28939028
